MNXR134711: aklavinone:NADP+ 7-oxidoreductase

Reaction: aklavinone = aklaviketone
Not balanced or not checked.
EC numbers: 1.1.1.-

The same reaction in each source database:
- ModelSEED rxn04514 (aklavinone:NADP+ 7-oxidoreductase; R06682): 2 H+ + Aklaviketone = Aklavinone
